CEP350: innate immunity interactions
Curated in InnateDB. Organism: Homo sapiens.

CEP350 physically associates with NR1H3 (physical association). pull down, PMID 15615782
CEP350 physically associates with PPARA (physical association). pull down, PMID 15615782
CEP350 physically associates with PPARD (physical association). pull down, PMID 15615782
CEP350 physically associates with PPARG (physical association). pull down, PMID 15615782